SLC12A1 (Homo sapiens): relations recorded in PhosphoSitePlus

SLC12A1 has its phosphorylation controlled by OXSR1 [PMID 21321328, 21423148, 30248150]; PRKAA1 [PMID 19176702, 21321328, 30248150]; STK39 [PMID 21321328, 21423148, 30248150].